EC 5.4.99.2: methylmalonyl-CoA mutase (BRENDA) (part 2 of 4)
Reaction: (R)-methylmalonyl-CoA = succinyl-CoA

Metals and ions:
- Cl- (stimulates); Homo sapiens [Fenton 1982]
- Mg2+ (required); Homo sapiens, Pyrococcus horikoshii [Takahashi-Iniguez 2017, Yabuta 2015]
- NH4+ (stimulates at 3 mM); Sinorhizobium meliloti [Miyamoto 2003]
- PO43- (required, maximal activity at 50 mM); Homo sapiens [Fenton 1982]
- Rb+ (stimulates at 3 mM); Sinorhizobium meliloti [Miyamoto 2003]
- SO42- (stimulates); Homo sapiens [Fenton 1982]

Activators (+):
- (Cobeta-5'-Deoxyadenosine-5'-yl)-(p-cresolyl)cobamide (can serve as coenzyme, Km: 0.000064); Propionibacterium freudenreichii subsp. shermanii [Poppe 1997]
- adenosylcobalamin (required); Homo sapiens [Deodato 2006]
- hMMAA (hMCM loses activity during catalysis, but the interaction with human MMAA (hMMAA), a GTPase protein, avoids this loss or restores hMCM activity. Formation and accumulation of OH2Cbl, the oxidized form of cofactor AdoCbl formed during catalysis, is the cause of hMCM inactivation. The complex formation of hMCM/hMMAA decreases the rate of oxidized cofactor formation, protecting the hMCM enzyme. hMMAA is able to remove the damaged cofactor through GTP hydrolysis.a modification in the kinetic parameters of hMCM in presence of hMMAA is observed. No activity is recovered in the presence of hMMAAwith GMPPNP, confirming the need of GTP hydrolysis for this cofactor removal. In vivo localization of hMMAA and its colocalization with hMCM in human fibroblasts mitochondria. hMMAAis localized in both the cytoplasm and mitochondria but in less abundance and distribution than enzyme hMCM); Homo sapiens [Takahashi-Iniguez 2017]
- hydroxocobalamin (supplementation of hydroxocobalamin results in a marked increase in the holo-MCM activity in a dose-dependent manner, although the holo-MCM activity does not exceed 30% of the total-MCM activity even if hydroxocobalamin is supplemented at 10 mM); Rattus norvegicus [Nakao 2009]
- methylmalonic acidemia protein (after 60 min of reaction, when MCM is inactive, the addition of methylmalonic acidemia protein increases the enzymatic activity through GTP hydrolysis, indicating reactivation of MCM by exchange of the damaged cofactor. Methylmalonic acidemia protein acts as a chaperone of human MCM); Homo sapiens [Takahashi-Iniguez 2011]

Inhibitors (-):
- Na+, K+, Ca2+, Fe2+, Mg2+, and Co2+ (all at 3 mM) and 3 mM EDTA do not cause inhibition of the MCM activity; Euglena gracilis [Miyamoto 2010]
- inhibited by intrinsic factor; Solanum tuberosum [Poston 1978]
- (2R)-carboxylpropyl-CoA; Propionibacterium freudenreichii subsp. shermanii [Mancia 1999]
- (R)-2-methyl-3-oxopropanoyl-CoA (substrate inhibition); Homo sapiens [Fenton 1982]
- 1-carboxyethyl-CoA; Propionibacterium freudenreichii subsp. shermanii [Abend 1997]
- 1-Carboxyethyl-CoA sulfoxide; Propionibacterium freudenreichii subsp. shermanii [Abend 1997]
- 2-(N,N-diethylamino)-diazenolate-2-oxide (1 mM, about 50% inhibition of enzyme activity. Similar inhibitory effects of 2-(N,N-diethylamino)-diazenolate-2-oxide in the presence of 25 mM glutathione and dithiothreitol); Cricetulus sp. [Kambo 2005]
- 2-Carboxyethyl-CoA; Propionibacterium freudenreichii subsp. shermanii [Abend 1997]
- 2-Carboxyethyl-CoA sulfoxide; Propionibacterium freudenreichii subsp. shermanii [Abend 1997]
- 3-carboxylpropyl-CoA; Propionibacterium freudenreichii subsp. shermanii [Mancia 1999]
- 3-carboxypropyl-CoA; Propionibacterium freudenreichii subsp. shermanii [Abend 1997, Zhao 1994]
- 5,5'-dithiobis(2-nitrobenzoic acid); Sinorhizobium meliloti [Miyamoto 2003]
- allylmalonyl-CoA (competitive with wild-type, O2-independent suicide inactivation with mutant Y243A via an internal electron transfer from cob(II)alamin to the inhibitor radical); Propionibacterium freudenreichii subsp. shermanii [Padovani 2006a]
- Ca2+ (at high concentrations); Homo sapiens [Fenton 1982]
- cyanocobalamin dodecylamine (CN-Cbl dodecylamine, a ribose 5'-carbamate derivative of cyanocobalamin, is absorbed and accumulated to significant levels by Caenorhabditis elegans and is not further metabolized. The dodecylamine derivative does not affect the levels of mRNAs encoding enzymes or proteins involved in intercellular cobalamin metabolism, including methylmalonyl-CoA mutase (mmcm-1), methylmalonic acidemia cobalamin A complementation group (mmaa-1), methylmalonic aciduria cblC type (cblc-1), and methionine synthase reductase (mtrr-1). In contrast, the level of the mRNAs encoding cob(I)alamin adenosyltransferase (mmab-1) is increased significantly and identical to that of cobalamin-deficient Caenorhabditis elegans. The cyanocobalamindodecylamine derivative acts as a potent inhibitor of cobalamin-dependent enzymes and induces severe cobalamin deficiency in Caenorhabditis elegans. The CN-Cbl dodecylamine derivative competitively inhibits the apoenzyme. CN-Cbl dodecylamine has increased affinity for the apoenzyme relative to that of cofactor adenosylcobalamin (AdoCbl). CN-Cbl does not reduce the apo-MCM activity in the presence of AdoCbl); Caenorhabditis elegans [Bito 2014]
- Cyclopropylcarbonyl-CoA carboxylate (reversible mixed-type inhibition); Homo sapiens [Taoka 1994]
- ethylmalonyl-CoA (competitive with wild-type, O2-dependent suicide inactivation with mutant Y243A); Propionibacterium freudenreichii subsp. shermanii [Padovani 2006a]
- Hg2+ (MCM activity is inhibited completely by the addition of 3 mM Hg2+); Euglena gracilis [Miyamoto 2010]
- isobutyryl-CoA (R207Q and Y89F/R207Q mutants show conversion of adenosylcobalamin to hydroxycobalamin, indicating inactivation of the enzyme); Propionibacterium freudenreichii subsp. shermanii [Vlasie 2004]
- Li+ (slight inhibition at 3 mM); Sinorhizobium meliloti [Miyamoto 2003]
- methylenecyclopropylacetyl-CoA (reversible mixed-type inhibition); Homo sapiens [Taoka 1994]
- methylmalonyl-CoA (reversible mixed-type inhibition); Homo sapiens [Taoka 1994]
- Mg2+ (at high concentrations); Homo sapiens [Fenton 1982]
- n-butyryl-CoA (R207Q and Y89F/R207Q mutants show conversion of adenosylcobalamin to hydroxycobalamin, indicating inactivation of the enzyme. No changes in wild-type and Y89F-mutant); Propionibacterium freudenreichii subsp. shermanii [Vlasie 2004]
- Na+ (slight inhibition at 3 mM); Sinorhizobium meliloti [Miyamoto 2003]
- NEM; Mammalia [Retey 1982]
- oxygen (600 microM, significant inhibition of enzyme activity); Cricetulus sp. [Kambo 2005]
- p-chloromercuribenzoate; Sinorhizobium meliloti [Miyamoto 2003]
- p-hydroxymercuribenzoate; Mammalia [Retey 1982]

Ki:
- 0.0015 mM for cyanocobalamin dodecylamine (with apo-enzyme, pH 7.0, temperature not specified in the publication); Caenorhabditis elegans [Bito 2014]
- 0.0109 mM for allylmalonyl-CoA (mutant Y243A, pH 7.0, 37°C); Propionibacterium freudenreichii subsp. shermanii [Padovani 2006a]
- 0.0153 mM for ethylmalonyl-CoA (mutant Y243A, pH 7.0, 37°C); Propionibacterium freudenreichii subsp. shermanii [Padovani 2006a]
- 0.425 mM for allylmalonyl-CoA (wild-type, pH 7.0, 37°C); Propionibacterium freudenreichii subsp. shermanii [Padovani 2006a]
- 0.467 mM for ethylmalonyl-CoA (wild-type, pH 7.0, 37°C); Propionibacterium freudenreichii subsp. shermanii [Padovani 2006a]

KM:
- KM not detectable, methylmalonyl-CoA, mutant Y89F/R207Q, 37°C; Propionibacterium freudenreichii subsp. shermanii [Vlasie 2004]
- KM over 4, methylmalonyl-CoA, mutant R207Q, 37°C; Propionibacterium freudenreichii subsp. shermanii [Vlasie 2004]
- Km value for mutant Y243A with substrate (R)-2-methylmalonyl-CoA is above 10 mM; Propionibacterium freudenreichii subsp. shermanii [Padovani 2006a]
- Michaelis-Menten kinetics; Homo sapiens [Takahashi-Iniguez 2017]
- pre-steady-state and steady-state kinetics of wild-type and mutant enzymes; Homo sapiens [Makins 2013]
- 0.00024 mM for adenosylcobalamin (37°C, wild-type); Propionibacterium freudenreichii subsp. shermanii [Vlasie 2002]
- 0.00045 mM for adenosylcobalamin (37°C, mutant H610A); Propionibacterium freudenreichii subsp. shermanii [Vlasie 2002]
- 0.00052 mM for adenosylcobalamin (37°C, mutant H610N); Propionibacterium freudenreichii subsp. shermanii [Vlasie 2002]
- 0.00064 mM for adenosylcobalamin (37°C, pH 7, in presence of 3 mM NH4+); Sinorhizobium meliloti [Miyamoto 2003]
- 0.0086 mM for adenosylcobalamin (37°C, pH 7, without NH4+); Sinorhizobium meliloti [Miyamoto 2003]
- 0.025 mM for succinyl-CoA; Mammalia, Propionibacterium freudenreichii subsp. shermanii [Michenfelder 1986, Abend 1997, Zhao 1994]
- 0.0279 mM for (R)-2-methylmalonyl-CoA (in 100 mM potassium phosphate buffer (pH 7.5), at 37°C); Euglena gracilis [Miyamoto 2010]
- 0.0345 mM for succinyl-CoA; Propionibacterium freudenreichii subsp. shermanii [Retey 1982]
- 0.06 mM for (R/S)-2-methyl-3-oxopropanoyl-CoA; Homo sapiens [Taoka 1994]
- 0.062 mM for succinyl-CoA; Ovis aries [Retey 1982]
- 0.083 mM for succinyl-CoA (25°C, mutant H244A); Propionibacterium freudenreichii subsp. shermanii [Thoma 2000]
- 0.085 mM for (R)-2-methyl-3-oxopropanoyl-CoA; Propionibacterium freudenreichii subsp. shermanii [Retey 1982]
- 0.085 mM for succinyl-CoA (25°C, mutant H244Q); Propionibacterium freudenreichii subsp. shermanii [Thoma 2000]
- 0.086 mM for (R)-2-methylmalonyl-CoA (37°C); Methylorubrum extorquens [Padovani 2006b]
- 0.096 mM for succinyl-CoA (25°C, wild-type); Propionibacterium freudenreichii subsp. shermanii [Thoma 2000]
- 0.102 mM for (R)-2-methylmalonyl-CoA (37°C, mutant H610N); Propionibacterium freudenreichii subsp. shermanii [Vlasie 2002]
- 0.11 mM for (R,S)-methylmalonyl-CoA (37°C, pH 7, in presence of 3 mM NH4+); Sinorhizobium meliloti [Miyamoto 2003]
- 0.124 mM for (R)-2-methylmalonyl-CoA (wild-type, pH 7.0, 37°C); Propionibacterium freudenreichii subsp. shermanii [Padovani 2006a]
- 0.13 mM for (R,S)-methylmalonyl-CoA (37°C, pH 7, without NH4+); Sinorhizobium meliloti [Miyamoto 2003]
- 0.132 mM for 4-Carboxy-2-oxobutanoyl-CoA; Propionibacterium freudenreichii subsp. shermanii [Zhao 1994]
- 0.133 mM for (R)-2-methylmalonyl-CoA (37°C, wild-type); Propionibacterium freudenreichii subsp. shermanii [Vlasie 2002]
- 0.133 mM for methylmalonyl-CoA (wild type, 37°C); Propionibacterium freudenreichii subsp. shermanii [Vlasie 2004]
- 0.136 mM for methylmalonyl-carba(dethia)-coenzyme A; Mammalia [Michenfelder 1986]
- 0.136 mM for methylmalonyl-carba(dethia)-coenzyme A (succinyl-carba(dethia)-CoA); Propionibacterium freudenreichii subsp. shermanii [Zhao 1994]
- 0.152 mM for (R)-2-methylmalonyl-CoA (presence of P-loop GTPase MeaB and GDP, 37°C); Methylorubrum extorquens [Padovani 2006b]
- 0.2 mM for (R/S)-2-methyl-3-oxopropanoyl-CoA; Homo sapiens [Kolhouse 1988]
- 0.24 mM for (R)-2-methyl-3-oxopropanoyl-CoA; Ovis aries [Retey 1982]
- 0.31 mM for (R)-2-methyl-3-oxopropanoyl-CoA; Saccharopolyspora erythraea [Hunaiti 1984]
- 0.3474 mM for succinyl-CoA (in 100 mM potassium phosphate buffer (pH 7.5), at 37°C); Euglena gracilis [Miyamoto 2010]
- 0.357 mM for methylmalonyl-CoA (mutant Y89F, 37°C); Propionibacterium freudenreichii subsp. shermanii [Vlasie 2004]
- 0.364 mM for (R)-2-methylmalonyl-CoA (37°C, mutant H610A); Propionibacterium freudenreichii subsp. shermanii [Vlasie 2002]
- 1.5 mM for (R)-2-methyl-3-oxopropanoyl-CoA; Homo sapiens [Fenton 1982]
- 2.2 mM for succinyl-dicarba(dethia)-CoA; Propionibacterium freudenreichii subsp. shermanii [Zhao 1994]

kcat:
- 0.003 s-1 for (R)-2-methylmalonyl-CoA (37°C, mutant H610N); Propionibacterium freudenreichii subsp. shermanii [Vlasie 2002]
- 0.012 s-1 for (R)-methylmalonyl-CoA (recombinant His-tagged mutant E392D, pH 8.5, 25°C); Homo sapiens [Makins 2013]
- 0.024 s-1 for (R)-2-methylmalonyl-CoA (37°C, mutant H610A); Propionibacterium freudenreichii subsp. shermanii [Vlasie 2002]
- 0.038 s-1 for succinyl-CoA (25°C, mutant H244A); Propionibacterium freudenreichii subsp. shermanii [Thoma 2000]
- 0.25 s-1 for (R)-methylmalonyl-CoA (recombinant His-tagged mutant E392Q, pH 8.5, 25°C); Homo sapiens [Makins 2013]
- 0.32 s-1 for (R)-methylmalonyl-CoA (recombinant His-tagged mutant E392A, pH 8.5, 25°C); Homo sapiens [Makins 2013]
- 0.33 s-1 for (R)-2-methylmalonyl-CoA (mutant Y243A, pH 7.0, 37°C); Propionibacterium freudenreichii subsp. shermanii [Padovani 2006a]
- 0.66 s-1 for succinyl-CoA (25°C, mutant H244Q); Propionibacterium freudenreichii subsp. shermanii [Thoma 2000]
- 120 s-1 for (R)-2-methylmalonyl-CoA (37°C, wild-type); Propionibacterium freudenreichii subsp. shermanii [Vlasie 2002]
- 132 s-1 for (R)-2-methylmalonyl-CoA (37°C); Methylorubrum extorquens [Padovani 2006b]
- 150 s-1 for (R/S)-2-methyl-3-oxopropanoyl-CoA (30°C); Homo sapiens [Taoka 1994]
- 158 s-1 for (R)-2-methylmalonyl-CoA (wild-type, pH 7.0, 37°C); Propionibacterium freudenreichii subsp. shermanii [Padovani 2006a]
- 18 s-1 for (R)-2-methylmalonyl-CoA (30°C, with 5'-deoxyadenosylcobinamide GDP as cofactor); Propionibacterium freudenreichii subsp. shermanii [Chowdhury 2001]
- 237 s-1 for (R)-2-methylmalonyl-CoA (presence of P-loop GTPase MeaB and GDP, 37°C); Methylorubrum extorquens [Padovani 2006b]
- 255 s-1 for (R)-2-methylmalonyl-CoA (presence of P-loop GTPase MeaB, 37°C); Methylorubrum extorquens [Padovani 2006b]
- 283 s-1 for (R/S)-2-methyl-3-oxopropanoyl-CoA (37°C); Homo sapiens [Taoka 1994]
- 3.95 s-1 for (R)-methylmalonyl-CoA (recombinant His-tagged wild-type enzyme, pH 8.5, 25°C); Homo sapiens [Makins 2013]
- 48 s-1 for succinyl-CoA (25°C, wild-type); Propionibacterium freudenreichii subsp. shermanii [Thoma 2000]
- 6.08 s-1 for succinyl-CoA (25°C, mutant H244Q); Propionibacterium freudenreichii subsp. shermanii [Thoma 2000]
- 73 s-1 for (R)-2-methylmalonyl-CoA (30°C, with 5'-adenosylcobalamin as cofactor); Propionibacterium freudenreichii subsp. shermanii [Chowdhury 2001]

Specific activity:
- 0.000052 µmol/min/mg (baby hamster kidney cells grown in Dulbecco's modified Eagle's medium supplemented with 10% fetal bovine serum, lacking hydroxycobalamin, 37°C, pH 7.4); Cricetulus sp. [Kambo 2005]
- 0.0002 µmol/min/mg (cell extracts preincubated with 5 microM adenosylcobalamin, 37°C, pH 7.4); Cricetulus sp. [Kambo 2005]
- 0.0021 µmol/min/mg (purified recombinant His-tagged enzyme, in presence of cofactor 5'-deoxyadenosylcobalamin, pH 7.5, 37°C); Pyrococcus horikoshii [Yabuta 2015]
- 0.06 µmol/min/mg (crude homogenate, at 40°C); Euglena gracilis [Miyamoto 2010]
- 0.47 µmol/min/mg; Saccharopolyspora erythraea [Hunaiti 1984]
- 1.33 µmol/min/mg; Homo sapiens [Kolhouse 1988]
- 1.4 µmol/min/mg; Methylorubrum extorquens [Korotkova 2004]
- 10.85 µmol/min/mg (after UNO Q-1 purification); Sinorhizobium meliloti [Miyamoto 2003]
- 14 µmol/min/mg; Homo sapiens [Fenton 1982]
- 2.2 µmol/min/mg (75°C, pH not specified in the publication); Metallosphaera sedula [Han 2012]
- 21 µmol/min/mg (after 350fold purification, at 40°C); Euglena gracilis [Miyamoto 2010]
- 26 µmol/min/mg; Propionibacterium freudenreichii subsp. shermanii [Chowdhury 1999]
- 67.4 µmol/min/mg; Homo sapiens [Taoka 1994]

Function:
- optimization and validation of a reversed-phase high performance liquid chromatography method to evalidate MCM activity in bovine liver, conditions to optimize reproducibility of the method and to determine stability of the enzyme and its product during storage and processing of samples, overview; Bos taurus [Ouattara 2013]
- evolution (the two genes PH1306 and PH0275, which encode the subunits of methylmalonyl-CoA mutase in Pyrococcus horikoshii have deduced amino acid sequences that share high homology with the N- and C-terminal regions of human MCM (UniProt ID P22033), respectively. The AdoCbl-binding domain contains a signature DXHXXG motif that is conserved in PH0275. Furthermore, Tyr110, Arg228, and His265 of human MCM are involved in catalysis, and the corresponded amino acid residues are conserved in gene PH1306); Pyrococcus horikoshii [Yabuta 2015]
- malfunction (metabolic disorder methylmalonic aciduria can be caused by nonsense mutations within the methylmalonyl-CoA mutase gene, resulting in the production of a truncated protein with little or no catalytic activity); Homo sapiens [Buck 2012]
- malfunction (methylmalonic acidemia (MMA) is an inherited metabolic disease that is caused by either low MCM activity or deficiency of adenosylcobalamin owing to altered vitamin B12 metabolism); Homo sapiens [Gotoh 2015]
- metabolism (inhibitor cyanocobalamin dodecylamine, a ribose 5'-carbamate derivative of cofactor cyanocobalamin, is absorbed and accumulated to significant levels by Caenorhabditis elegans and is not further metabolized. The dodecylamine derivative does not affect the levels of mRNAs encoding enzymes or proteins involved in intercellular cobalamin metabolism, including methylmalonyl-CoA mutase (mmcm-1), methylmalonic acidemia cobalamin A complementation group (mmaa-1), methylmalonic aciduria cblC type (cblc-1), and methionine synthase reductase (mtrr-1). In contrast, the level of the mRNAs encoding cob(I)alamin adenosyltransferase (mmab-1) is increased significantly and identical to that of cobalamin-deficient Caenorhabditis elegans. The cyanocobalamindodecylamine inhibitor of cobalamin-dependent enzymes induces severe cobalamin deficiency in Caenorhabditis elegans. Cobalamin deficiency decreases the egg-laying rates and prolongs the life cycle of the worms, phenotype overview); Caenorhabditis elegans [Bito 2014]
- physiological function (human mitochondrial methylmalonyl-CoA mutase (hMCM) is an isomerase that converts methylmalonyl-CoA to succinyl-CoA, a crucial step for the incorporation of some compounds derived from the diet into the central metabolism. hMCM employs highly reactive radicals from its cofactor (adenosylcobalamin, AdoCbl) to perform its reaction. hMCM loses activity during catalysis, but the interaction with human MMAA (hMMAA), a GTPase protein, avoids this loss or restores hMCM activity. Formation and accumulation of OH2Cbl, the oxidized form of cofactor AdoCbl formed during catalysis, is the cause of hMCM inactivation. The complex formation of hMCM/hMMAA decreases the rate of oxidized cofactor formation, protecting the hMCM enzyme. hMMAA is able to remove the damaged cofactor through GTP hydrolysis.a modification in the kinetic parameters of hMCM in presence of hMMAA is observed); Homo sapiens [Takahashi-Iniguez 2017]
- physiological function (methylmalonyl coenzyme A (CoA) is a catabolite of valine, isoleucine, methionine, threonine, odd-chain fatty acids, and cholesterol, and is converted to succinyl-CoA by enzymatic reaction of methylmalonyl-CoA mutase (MCM) with its coenzyme vitamin B12); Homo sapiens [Gotoh 2015]
- physiological function (methylmalonyl-CoA mutase (MUT) expression influences the risk of acquiring Mycobacterium bovis infection and developing bovine tuberculosis. Genetically-defined higher host MUT expression levels result in lower serum cholesterol concentration and tissue deposits that increase the protective immune response to Mycobacterium bovis, thus resulting in resistance to bovine tuberculosis and better response to Mycobacterium bovis bacilli Calmette-Guerin vaccination); Sus scrofa [de la Fuente 2011]
- physiological function (methylmalonyl-CoA mutase catalyzes the reversible interconversion of (2R)-methylmalonyl-CoA and succinyl-CoA (3-carboxypropionyl-CoA), a key intermediate of the tricarboxylic acid cycle. The enzyme requires 5'-deoxyadenosylcobalamin (5'-deoxyadenosyl vitamin B12 or AdoCbl) as a cofactor and is widely distributed in a variety of organisms from bacteria to humans); Pyrococcus horikoshii [Yabuta 2015]
- physiological function (the MCM pathway plays a key role in increasing the methylmalonyl-CoA pool for FK506 (tacrolimus) biosynthesis in Streptomyces clavuligerus CKD1119); Streptomyces clavuligerus [Mo 2009]
- physiological function (the enzyme is involved in the 3-hydroxypropionate/4-hydroxybutyrate carbon fixation pathway); Metallosphaera sedula [Han 2012]

Expression:
- up-regulated (expression of the gene is significantly upregulated under autotrophic compared to heterotrophic growth conditions, implying a role in CO2 fixation); Metallosphaera sedula [Han 2012]

Localisation:
- immunohistochemic analysis of subcellular localization in fibroblasts, overview; Homo sapiens [Takahashi-Iniguez 2017]
- cytoplasm (enzyme hMCM preferably locates in mitochondria, with small amounts of protein in the cytoplasm); Homo sapiens [Takahashi-Iniguez 2017]
- mitochondrial matrix; Homo sapiens [Ledley 1988, Janata 1997]
- mitochondrion; Homo sapiens, Euglena gracilis, Rattus norvegicus [Deodato 2006, Miyamoto 2010, Ballhausen 2009, Froese 2010, Buck 2012, Makins 2013, Chandler 2012, Gotoh 2015]
- mitochondrion (enzyme hMCM preferably locates in mitochondria, with small amounts of protein in the cytoplasm); Homo sapiens [Takahashi-Iniguez 2017]

Source tissue:
- brain (methylmalonyl-CoA mutase and propionyl-CoA carboxylase enzymes are co-expressed in neurons and found in all regions of the central nervous system except in astrocytes and oligodendrocytes. The highest expression in the developing brain is in the periventricular zones of telencephalon, midbrain, and rhombencephalon. The highest expression levels of MCM in adult rat CNS are in neocortex and hippocampal formation, thalamic and hypothalamic nuclei, midbrain nuclei such as the red nucleus and substantia nigra, as well as pons, medulla and the Purkinje and granular layers of cerebellum); Rattus norvegicus [Ballhausen 2009]
- culture condition:fructose-grown cell (sole carbon and energy source); Serratia plymuthica [Sato 1976]
- culture condition:methanol-grown cell (sole carbon and energy source); Serratia plymuthica [Sato 1976]
- culture condition:propanediol-grown cell (sole carbon and energy source); Serratia plymuthica [Sato 1976]
- culture condition:succinate-grown cell (sole carbon and energy source); Serratia plymuthica [Sato 1976]
- fibroblast; Homo sapiens [Takahashi-Iniguez 2017]
- GMO2784 cell; Homo sapiens [Takahashi-Iniguez 2017]
- kidney; Cricetulus sp. [Kambo 2005]
- liver; Oryctolagus cuniculus, Ovis aries, Homo sapiens, Rattus norvegicus, Bos taurus [Kolhouse 1977, Retey 1982, Fenton 1982, Ledley 1988, Carlucci 2007, Nakao 2009, Ouattara 2013, Chandler 2012]
- lymph node (mandibular lymph node); Sus scrofa [Naranjo 2008]
- lymphocyte (peripheral blood lymphocyte); Homo sapiens [Carlucci 2007]
- lymphocyte (peripheral lymphocytes); Homo sapiens [Gotoh 2015]
- placenta; Homo sapiens [Kolhouse 1980, Ledley 1988, Kolhouse 1988]
- tonsil (oropharyngeal tonsil); Sus scrofa [Naranjo 2008]
- tuber; Solanum tuberosum [Poston 1978]

References:
[Poston 1978] Poston, J.M. Coenzyme B12-dependent enzymes in potatoes: leucine 2,3-aminomutase and methylmalonyl-CoA mutase (1978), Phytochemistry, 17, 401-402.
[Sato 1976] Sato, K.; Ueda, S.; Shimizu, S. Methylmalonyl-CoA mutase in a methanol-utilizing bacterium, Protaminobacter ruber (1976), FEBS Lett., 71, 248-250.
[Kolhouse 1977] Kolhouse, J.F.; Allen, R.H. Recognition of two intracellular cobalamin binding proteins and their identification as methylmalonyl-CoA mutase and methionine synthetase (1977), Proc. Natl. Acad. Sci. USA, 74, 921-925.
[Kolhouse 1980] Kolhouse, J.F.; Utley, C.; Allen, R.H. Isolation and characterization of methylmalonyl-CoA mutase from human placenta (1980), J. Biol. Chem., 255, 2708-2712.
[Retey 1982] Retey, J. Methylmalonyl-CoA mutase (1982), B12 (Dolphin, D. ed. ) Wiley, New York, 2, 357-379.
[Fenton 1982] Fenton, W.A.; Hack, A.M.; Willard, H.F.; Gertler, A.; Rosenberg, L.E. Purification and properties of methylmalonyl coenzyme A mutase from human liver (1982), Arch. Biochem. Biophys., 214, 815-823.
[Hunaiti 1984] Hunaiti, A.A.; Kolattukudy, P.E. Source of methylmalonyl-coenzyme A for erythromycin synthesis: methylmalonyl-coenzyme A mutase from Streptomyces erythreus (1984), Antimicrob. Agents Chemother., 25, 173-178.
[Michenfelder 1986] Michenfelder, M.; Retey, J. Methylmalonyl-carba(dethia)-coenzyme-A als Substrat der Coenzyme-B12-abhängigen Methylmalonyl-CoA-mutase: enzymatische Umlagerung einer beta- zu einer gamma-Ketosäure (1986), Angew. Chem., 98, 337-338.
[Ledley 1988] Ledley, F.D.; Lumetta, M.; Nguyen, P.N.; Kolhouse, J.F.; Allen, R.H. Molecular cloning of L-methylmalonyl-CoA mutase: gene transfer and analysis of mut cell lines (1988), Proc. Natl. Acad. Sci. USA, 85, 3518-3521.
[Kolhouse 1988] Kolhouse, J.F.; Stabler, S.P.; Allen, R.H. L-Methylmalonyl-CoA mutase from human placenta (1988), Methods Enzymol., 166, 407-414.
[Taoka 1994] Taoka, S.; Padmakumar, R.; Lai, M.; Liu, H.; Banerjee, R. Inhibition of the human methylmalonyl-CoA mutase by various CoA-esters (1994), J. Biol. Chem., 269, 31630-31634.
[Poppe 1997] Poppe, L.; Stupperich, E.; Hull, W.E.; Buckel, T.; Retey, J. A base-off analogue of coenzyme-B12 with a modified nucleotide loop. 1H-NMR structure analysis and kinetic studies with (R)-methylmalonyl-CoA mutase glycerol dehydratase, and diol dehydratase (1997), Eur. J. Biochem., 250, 303-307.
[Abend 1997] Abend, A.; Illich, V.; Retey, J. Further insights into the mechanism of action of methylmalonyl-CoA mutase by electron paramagnetic resonance studies (1997), Eur. J. Biochem., 249, 180-186.
[Zhao 1994] Zhao, Y.; Abend, A.; Kunz, M.; Such.P.; Retey, J. Electron paramagnetic resonance studies of the methylmalonyl-CoA mutase reaction (1994), Eur. J. Biochem., 225, 891-896.
[Janata 1997] Janata, J.; Kogekar, N.; Fenton, W.A. Expression and kinetic characterization of methylmalonyl-CoA mutase from patients with the mut-phenotype: evidence for naturally occuring interallelic complementation (1997), Hum. Mol. Genet., 6, 1457-1464.
[Miyamoto 2003] Miyamoto, E.; Watanabe, F.; Charles, T.C.; Yamaji, R.; Inui, H.; Nakano, Y. Purification and characterization of homodimeric methylmalonyl-CoA mutase from Sinorhizobium meliloti (2003), Arch. Microbiol., 180, 151-154.
[Chowdhury 1999] Chowdhury, S.; Banerjee, R. Role of the dimethylbenzimidazole tail in the reaction catalyzed by coenzyme B12-dependent methylmalonyl-CoA mutase (1999), Biochemistry, 38, 15287-15294.
[Mancia 1999] Mancia, F.; Smith, G.A.; Evans, P.R. Crystal structure of substrate complexes of methylmalonyl-CoA mutase (1999), Biochemistry, 38, 7999-8005.
[Thoma 2000] Thoma, N.H.; Evans, P.R.; Leadlay, P.F. Protection of radical intermediates at the active site of adenosylcobalamin-dependent methylmalonyl-CoA mutase (2000), Biochemistry, 39, 9213-9221.
[Chowdhury 2001] Chowdhury, S.; Thomas, M.G.; Escalante-Semerena, J.C.; Banerjee, R. The coenzyme b12 analog 5'-deoxyadenosylcobinamide-gdp supports catalysis by methylmalonyl-coa mutase in the absence of trans-ligand coordination (2001), J. Biol. Chem., 276, 1015-1019.
[Vlasie 2002] Vlasie, M.; Chowdhury, S.; Banerjee, R. Importance of the histidine ligand to coenzyme B12 in the reaction catalyzed by methylmalonyl-CoA mutase (2002), J. Biol. Chem., 277, 18523-18527.
[Korotkova 2004] Korotkova, N.; Lidstrom, M.E. MeaB is a component of the methylmalonyl-CoA mutase complex required for protection of the enzyme from inactivation (2004), J. Biol. Chem., 279, 13652-13658.
[Vlasie 2004] Vlasie, M.D.; Banerjee, R. When a spectator turns killer: suicidal electron transfer from cobalamin in methylmalonyl-CoA mutase (2004), Biochemistry, 43, 8410-8417.
[Kambo 2005] Kambo, A.; Sharma, V.S.; Casteel, D.E.; Woods, V.L., Jr.; Pilz, R.B.; Boss, G.R. Nitric oxide inhibits mammalian methylmalonyl-CoA mutase (2005), J. Biol. Chem., 280, 10073-10082.
[Deodato 2006] Deodato, F.; Boenzi, S.; Santorelli, F.M.; Dionisi-Vici, C. Methylmalonic and propionic aciduria (2006), Am. J. Med. Genet. C Semin. Med. Genet., 142C, 104-112.
[Padovani 2006a] Padovani, D.; Banerjee, R. Alternative pathways for radical dissipation in an active site mutant of B12-dependent methylmalonyl-CoA mutase (2006), Biochemistry, 45, 2951-2959.
[Padovani 2006b] Padovani, D.; Banerjee, R. Assembly and protection of the radical enzyme, methylmalonyl-CoA mutase, by its chaperone (2006), Biochemistry, 45, 9300-9306.
[Carlucci 2007] Carlucci, F.; Rosi, F.; Tommassini, V.; Tabucchi, A. CE assay of methylmalonyl-coenzyme-A mutase activity (2007), Electrophoresis, 28, 1921-1925.
[Naranjo 2008] Naranjo, V.; Acevedo-Whitehouse, K.; Vicente, J.; Gortazar, C.; de la Fuente, J. Influence of methylmalonyl-CoA mutase alleles on resistance to bovine tuberculosis in the European wild boar (Sus scrofa) (2008), Anim. Genet., 39, 316-320.
[Nakao 2009] Nakao, M.; Hironaka, S.; Harada, N.; Adachi, T.; Bito, T.; Yabuta, Y.; Watanabe, F.; Miura, T.; Yamaji, R.; Inui, H.; Nakano, Y. Cobalamin deficiency results in an abnormal increase in l-methylmalonyl-co-enzyme-A mutase expression in rat liver and COS-7 cells (2009), Br. J. Nutr., 101, 492-498.
[Miyamoto 2010] Miyamoto, E.; Tanioka, Y.; Nishizawa-Yokoi, A.; Yabuta, Y.; Ohnishi, K.; Misono, H.; Shigeoka, S.; Nakano, Y.; Watanabe, F. Characterization of methylmalonyl-CoA mutase involved in the propionate photoassimilation of Euglena gracilis Z (2010), Arch. Microbiol., 192, 437-446.
[Mo 2009] Mo, S.; Ban, Y.H.; Park, J.W.; Yoo, Y.J.; Yoon, Y.J. Enhanced FK506 production in Streptomyces clavuligerus CKD1119 by engineering the supply of methylmalonyl-CoA precursor (2009), J. Ind. Microbiol. Biotechnol., 36, 1473-1482.
[Ballhausen 2009] Ballhausen, D.; Mittaz, L.; Boulat, O.; Bonafe, L.; Braissant, O. Evidence for catabolic pathway of propionate metabolism in CNS: expression pattern of methylmalonyl-CoA mutase and propionyl-CoA carboxylase alpha-subunit in developing and adult rat brain (2009), Neuroscience, 164, 578-587.
[Takahashi-Iniguez 2011] Takahashi-Iniguez, T.; Garcia-Arellano, H.; Trujillo-Roldan, M.A.; Flores, M.E. Protection and reactivation of human methylmalonyl-CoA mutase by MMAA protein (2011), Biochem. Biophys. Res. Commun., 404, 443-447.
[Froese 2010] Froese, D.S.; Kochan, G.; Muniz, J.R.; Wu, X.; Gileadi, C.; Ugochukwu, E.; Krysztofinska, E.; Gravel, R.A.; Oppermann, U.; Yue, W.W. Structures of the human GTPase MMAA and vitamin B12-dependent methylmalonyl-CoA mutase and insight into their complex formation (2010), J. Biol. Chem., 285, 38204-38213.
[de la Fuente 2011] de la Fuente, J.; Gortazar, C.; Vicente, J.; Villar, M. Host expression of methylmalonyl-CoA mutase and tuberculosis: a missing link? (2011), Med. Hypotheses, 76, 361-364.
[Han 2012] Han, Y.; Hawkins, A.S.; Adams, M.W.; Kelly, R.M. Epimerase (Msed_0639) and mutase (Msed_0638 and Msed_2055) convert (S)-methylmalonyl-coenzyme A (CoA) to succinyl-CoA in the Metallosphaera sedula 3-hydroxypropionate/4-hydroxybutyrate cycle (2012), Appl. Environ. Microbiol., 78, 6194-6202.
[Buck 2012] Buck, N.E.; Wood, L.R.; Hamilton, N.J.; Bennett, M.J.; Peters, H.L. Treatment of a methylmalonyl-CoA mutase stopcodon mutation (2012), Biochem. Biophys. Res. Commun., 427, 753-757.
[Makins 2013] Makins, C.; Pickering, A.V.; Mariani, C.; Wolthers, K.R. Mutagenesis of a conserved glutamate reveals the contribution of electrostatic energy to adenosylcobalamin co-C bond homolysis in ornithine 4,5-aminomutase and methylmalonyl-CoA mutase (2013), Biochemistry, 52, 878-888.
[Ouattara 2013] Ouattara, B.; Duplessis, M.; Girard, C.L. Optimization and validation of a reversed-phase high performance liquid chromatography method for the measurement of bovine liver methylmalonyl-coenzyme a mutase activity (2013), BMC Biochem., 14, 25.
[Chandler 2012] Chandler, R.J.; Venditti, C.P. Pre-clinical efficacy and dosing of an AAV8 vector expressing human methylmalonyl-CoA mutase in a murine model of methylmalonic acidemia (MMA) (2012), Mol. Genet. Metab., 107, 617-619.
[Gotoh 2015] Gotoh, K.; Nakajima, Y.; Tajima, G.; Hotta, Y.; Kataoka, T.; Kawade, Y.; Sugiyama, N.; Ito, T.; Kimura, K.; Maeda, Y. Assay for methylmalonyl coenzyme A mutase activity based on determination of succinyl coenzyme A by ultrahigh-performance liquid chromatography tandem mass spectrometry (2015), Anal. Bioanal. Chem., 407, 5281-5286 .
[Takahashi-Iniguez 2017] Takahashi-Iniguez, T.; Gonzalez-Noriega, A.; Michalak, C.; Flores, M.E. Human MMAA induces the release of inactive cofactor and restores methylmalonyl-CoA mutase activity through their complex formation (2017), Biochimie, 142, 191-196 .
[Yabuta 2015] Yabuta, Y.; Kamei, Y.; Bito, T.; Arima, J.; Yoneda, K.; Sakuraba, H.; Ohshima, T.; Nakano, Y.; Watanabe, F. Functional and structural characteristics of methylmalonyl-CoA mutase from Pyrococcus horikoshii (2015), Biosci. Biotechnol. Biochem., 79, 710-717 .
[Bito 2014] Bito, T.; Yabuta, Y.; Ichiyanagi, T.; Kawano, T.; Watanabe, F. A dodecylamine derivative of cyanocobalamin potently inhibits the activities of cobalamin-dependent methylmalonyl-CoA mutase and methionine synthase of Caenorhabditis elegans (2014), FEBS open bio, 4, 722-729 .